# UHMK1

Organism: Oryctolagus cuniculus
Source: iPTMnet
Note: the organism is that of the substrates

Substrates (phosphorylation sites) (1):
- MBP (myelin basic protein): S163 (UniProt); PMID 6185481
